Automatic matches of the figure's words to Homo sapiens gene names (unchecked): FGF8, FOXG1, SPRY1, EMX2, BMP4

Caption: A model to explain the effects of varying Fgf8 dosage on cell survival. Our data identify two classes of response to variations in Fgf8 expression in the developing mouse forebrain, schematically illustrated in A. The x and y axes represent FGF8 concentration and pathway(s) activity, respectively. One response is proportionate with the level of Fgf8 expression (Right), and the other, a Foxg1 pathway, is not (Left). We suggest that genes, expressed as part of the proportionate response, such as Spry1, encode inhibitors of the Foxg1 cell-survival pathway and that their expression is not subject to negative feedback. (B) Schematic diagram illustrating the combined responses to variation in FGF8 concentration, in which it is assumed that the proportionate response is activated at a higher level of FGF8 than is the Foxg1-dependent response. In the absence of FGF8 (Tel-KO midline), the Foxg1 pathway is inactive and cell survival is reduced. At very low FGF8 concentrations, there is little or no inhibitor activity, so Foxg1 pathway activity is not antagonized and cell survival is high. We suggest that the FGF8 concentration is within this range in the midline of hypomorphs. As FGF8 concentration rises, the inhibitor(s) produced as part of the proportionate response becomes active and begins to inhibit the Foxg1 pathway. Further increases result in more inhibitor activity and decreased cell survival. We suggest that the FGF8 concentration is within this range in the normal midline and in our gain-of-function experiments.
Paper: Dosage of Fgf8 determines whether cell survival is positively or negatively regulated in the developing forebrain. Elaine E. Storm, et al. Proc Natl Acad Sci U S A. 2003 Feb 18;100(4):1757-1762. PMC149906, F5
Pathway figure: A model to explain the effects of varying Fgf8 dosage on cell survival
